Tfec (MGI:MGI:1333760)
Organism: Mus musculus
Type: Gene Ontology causal activity model

Annotated activities:
- Tfec acts causally upstream of or within cellular response to heat (occurs in lens) [PMID 18755693]